MNXR150650: all-trans-retinyl ester acylhydrolase, 13-cis retinol forming

Reaction: 13-cis-retinol + Fatty acid = Retinyl ester + H2O
Not balanced or not checked.
Compounds:
- 13-cis-retinol (MNXM1363774; chebi:45479), C20H30O, charge 0, SMILES CC1=C(/C=C/C(C)=C/C=C/C(C)=C\CO)C(C)(C)CCC1
- Fatty acid (MNXM739606; keggC:C00162), CHO2*, charge 0, SMILES [*]C(=O)O
- Retinyl ester (MNXM728435; keggC:C02075), C21H29O2*, charge 0, SMILES [*]C(=O)OC/C=C(C)/C=C/C=C(C)/C=C/C1=C(C)CCCC1(C)C
- H2O (WATER; mnx:WATER), H2O, charge 0, SMILES [H]O[H]
EC numbers: 3.1.1.90 (all-trans-retinyl ester 13-cis isomerohydrolase)

The same reaction in each source database:
- KEGG R09826 (all-trans-retinyl ester acylhydrolase, 13-cis retinol forming): Retinyl ester + H2O <=> 13-cis-Retinol + Fatty acid
